Methotrimeprazine
Homo sapiens, Comparative Toxicogenomics Database, MeSH D008728

Effects on cell and tissue processes:
- [Ribavirin affects heterocycle metabolic process] which results in decreased abundance of Methotrimeprazine, in Lung, Cell Line, Tumor (PMID 36529159)
